Organism: Pyrococcus furiosus (strain ATCC 43587 / DSM 3638 / JCM 8422 / Vc1)

Sub-pathway: FMN from riboflavin (CTP route)
Step 1 of 1: Riboflavin kinase, gene ribK (PF0988), UniProt Q8U262, EC 2.7.1.161
  riboflavin + CTP = CDP + FMN + H(+) [RHEA:25021]
  Cofactors: Mg(2+)
  Function: Catalyzes the CTP-dependent phosphorylation of riboflavin (vitamin B2) to form flavin mononucleotide (FMN).

Pathway: FMN biosynthesis (cofactor biosynthesis) in Pyrococcus furiosus (strain ATCC 43587 / DSM 3638 / JCM 8422 / Vc1).
